PPAN (peter pan homolog (Drosophila))
Signalling relations curated in SPIKE. Organism: Homo sapiens.

Upstream: ATM regulates (effect not stated) PPAN by phosphorylation
Interacts with: SMNDC1 (Y2H) [PMID 17145710, 17353931]